DNA repair protein RecO (recO, PA0772)

Organism: Pseudomonas aeruginosa PAO1
Location: Cytoplasmic
General function: DNA recombination, DNA repair

Reactions:
DEOXYNUCLEOTIDESM + ATP + Deoxynucleotides => AMP + diphosphate + Deoxynucleotides

Gene Ontology:
Process: DNA recombination; DNA repair